Rv0195 regulon
Mycobacterium tuberculosis H37Rv, CoryneRegNet 7

Regulator gene: two component transcriptional regulator

Activated targets (3):
- Rv0076c, membrane protein: site ACTATGGCGACGGGT and ACTATGGCGACGGGT, experimental (Minch et al. 2015), PMID 25581030
- Rv0194, multidrug ABC transporter ATPase/permease: site CTGCCCGAAAGG, experimental (Minch et al. 2015), PMID 25581030
- Rv2700, hypothetical protein: experimental (Minch et al. 2015), PMID 25581030

Repressed targets (1):
- Rv0191, MFS-type transporter: site AACTTCGCGGCCGA, experimental (Minch et al. 2015), PMID 25581030
